EC 2.4.1.94: protein N-acetylglucosaminyltransferase (BRENDA)
Reaction: UDP-N-acetyl-D-glucosamine + [protein]-L-asparagine = UDP + [protein]-N4-(N-acetyl-D-glucosaminyl)-L-asparagine
Class: Transferases > Glycosyltransferases > Hexosyltransferases
Synonyms: acetylglucosaminyltransferase, uridine diphosphoacetylglucosamine-protein, O-GlcNAc transferase, sugar transferase, uridine diphospho-N-acetylglucosamine:polypeptide beta-N-acetylglucosaminyltransferase, uridine diphosphoacetylglucosamine-protein acetylglucosaminyltransferase

Khalkhali, Z.; Marshall, R.D.; Reuvers, F.; Habets-Willems, C.; Boer, P. Glycosylation in vitro of an asparagine sequon catalysed by preparations of yeast cell membranes (1976), Biochem. J., 160, 37-41.
Organisms: Oryctolagus cuniculus, Saccharomyces cerevisiae
Protein: mutant 2180-1A-5mnn2 [Saccharomyces cerevisiae]
Reaction and mechanism: UDP-N-acetyl-D-glucosamine + [protein]-L-asparagine = UDP + [protein]-N4-(N-acetyl-D-glucosaminyl)-L-asparagine (sequence Asn-X-Thr(Ser) at glycosylation site Asn-34 is necessary) [Saccharomyces cerevisiae, Oryctolagus cuniculus]
Substrates and products: UDP-N-acetyl-D-glucosamine + protein -> UDP + 4-N-(N-acetyl-D-glucosaminyl)-protein [Saccharomyces cerevisiae, Oryctolagus cuniculus]; UDP-N-acetylglucosamine + pancreatic ribonuclease A -> UDP + pancreatic ribonuclease A with N-acetylglucosamine linked to Asp-34 [Saccharomyces cerevisiae, Oryctolagus cuniculus]
Metals and ions: Mn2+ [Oryctolagus cuniculus]; Mn2+ (2fold activation at 25 mM, slight activation at 20 mM and above 50 mM) [Saccharomyces cerevisiae]
Inhibitors (-): tunicamycin [Saccharomyces cerevisiae]
Localisation: membrane [Saccharomyces cerevisiae, Oryctolagus cuniculus]
Source tissue: liver [Oryctolagus cuniculus]
pH optimum: 7.2 (assay at) [Saccharomyces cerevisiae]
Temperature optimum: 37 °C (assay at) [Saccharomyces cerevisiae]

Khalkhali, Z.; Marshall, R.D. Glycosylation of ribonuclease A catalysed by rabbit liver extracts (1975), Biochem. J., 146, 299-307.
Organisms: Oryctolagus cuniculus
Reaction and mechanism: UDP-N-acetyl-D-glucosamine + [protein]-L-asparagine = UDP + [protein]-N4-(N-acetyl-D-glucosaminyl)-L-asparagine (sequence Asn-X-Thr(Ser) at glycosylation site Asn-34 is necessary)
Substrates and products: UDP-N-acetyl-D-glucosamine + protein -> UDP + 4-N-(N-acetyl-D-glucosaminyl)-protein; UDP-N-acetylglucosamine + pancreatic ribonuclease A -> UDP + pancreatic ribonuclease A with N-acetylglucosamine linked to Asp-34
Metals and ions: Co2+ (activation); Mn2+ (activation); Mg2+ is ineffective; Ni2+ (slight activation)
Activators (+): Triton X-100 (1.7fold at 0.04%)
Localisation: rough endoplasmic reticulum
Source tissue: liver

Khalkhali, Z.; Marshall, R.D. UDP-N-acetyl-D-glucosamine-asparagine sequon N-acetyl-beta-D-glucosaminyl-transferase-activity in human serum (1976), Carbohydr. Res., 49, 455-473.
Organisms: Homo sapiens
Natural substrates and products: catalyses the glycosylation in vitro of the asparagine residue present in the sequence Asn, Leu, Thr
Substrates and products: UDP-N-acetyl-alpha-D-glucosamine + pancreatic ribonuclease A -> UDP + pancreatic ribonuclease A with N-acetylglucosamine linked to Asp
Metals and ions: Mn2+ (activator, 50 mM)
Activators (+): CDP-choline (activator, 2.4 mM); spermidine (most effective activator, 10-15 mM); spermine (activator)
Inhibitors (-): Triton X-100 (at 0.1% and 0.2% concentrations has no effect, at a concentration of 1%, there is a 47% inhibition of enzyme activity); UDP (at concentrations of UDP of 0.02, 0.10, and 0.2 mM, the glycosylation of ribonuclease A is inhibited to the extent of 2,15, and 27%, respectively)
Names used: sugar transferase